EC 2.6.1.115: 5-hydroxydodecatetraenal 1-aminotransferase

Class: Transferases (EC 2.-.-.-) > Transferring nitrogenous groups (EC 2.6.-.-) > Transaminases (EC 2.6.1.-)
Reaction catalysed:
- (2E,5S,6E,8E,10E)-1-aminododeca-2,6,8,10-tetraen-5-ol + pyruvate = (2E,5S,6E,8E,10E)-5-hydroxydodeca-2,6,8,10-tetraenal + L-alanine
Rhea reactions: (2E,5S,6E,8E,10E)-1-aminododeca-2,6,8,10-tetraen-5-ol + pyruvate = (2E,5S,6E,8E,10E)-5-hydroxydodeca-2,6,8,10-tetraenal + L-alanine (RHEA:24024)
Comments:
- The enzyme, characterized from the bacterium Streptomyces coelicolor A3(2), participates in the biosynthesis of coelimycin P1, where it catalyzes the amination of (2E,5S,6E,8E,10E)-5-hydroxydodeca-2,6,8,10-tetraenal.
- L-glutamate can also serve as the amino group donor with lower efficiency.
